Biosynthesis/ acquisition of cysteine

Organism: Bacillus subtilis 168
Source: SubtiWiki functional category

Genes and their functions:
- ascR (BSU_29400): regulation of sulphur metabolism
   product: alkyl-sulphur catabolism regulator, transcriptional activator (LysR family)
- cysE (BSU_00930): biosynthesis of cysteine
   product: serine O-acetyltransferase
   EC: 2.3.1.30
   reaction: acetyl-CoA + L-serine => CoA + O-acetyl-L-serine (according to UniProt)
   localization: cytoplasm (according to UniProt)
- cysK (BSU_00730): biosynthesis of cysteine, control of cymR activity
   product: cysteine synthase
   EC: 2.5.1.47
   reaction: O(3)-acetyl-L-serine + H2S => L-cysteine + acetate (according to UniProt)
   cofactors: PLP (according to Swiss-Prot)
   localization: cytoplasm (according to UniProt)
- mccA (BSU_27260): methionine-to-cysteine conversion
   product: O-acetylserine-thiol-lyase
   reaction: L-homocysteine + O-acetyl-L-serine => acetate + H+ + L,L-cystathionine (according to UniProt)
   cofactors: PLP (according to UniProt)
   localization: cytoplasm (according to UniProt)
- mccB (BSU_27250): methionine-to-cysteine conversion
   product: cystathionine lyase/ homocysteine gamma-lyase
   EC: 4.4.1.1
   reaction: H2O + L,L-cystathionine => 2-oxobutanoate + L-cysteine + NH4+ (according to UniProt); H2O + L-homocysteine => 2-oxobutanoate + H+ + hydrogen sulfide + NH4+ (according to UniProt)
   cofactors: PLP (according to UniProt)
   localization: cytoplasm (according to UniProt)
- tcyA (BSU_03610): cystine uptake
   product: cystine and diaminopimelate ABC transporter (binding protein)
   reaction: uptake of cystine and diaminopimelate [PMID 29995990]
   localization: attached to the membrane via tcyB [PMID 10092453]
- tcyB (BSU_03600): cystine and diaminopimelate uptake
   product: cystine and diaminopimelate ABC transporter (permease), membrane protein
   reaction: uptake of cystine and diaminopimelate [PMID 29995990]
   localization: membrane protein [PMID 10092453, 18763711]
- tcyC (BSU_03590): cystine and diaminopimelate uptake
   product: cystine and diaminopimelate ABC transporter, ATP-binding protein
   reaction: uptake of cystine and diaminopimelate [PMID 29995990]
   localization: attached to the membrane via tcyB [PMID 10092453]
- tcyJ (BSU_29380): cystine and cysteinopantetheine uptake
   product: cystine and cysteinopantetheine ABC transporter (binding protein)
   reaction: binding of cystine and cysteinopantetheine (for transport) [PMID 39194188]
   localization: attached to the membrane via tcyL-tcyM [PMID 10092453]
- tcyK (BSU_29370): cystine and cysteinopantetheine uptake
   product: cystine and cysteinopantetheine ABC transporter (binding protein)
   reaction: binding of cystine and cysteinopantetheine (for uptake) [PMID 39194188]
   localization: attached to the membrane via tcyL-tcyM [PMID 10092453]
- tcyL (BSU_29360): cystine and cysteinopantetheine uptake
   product: cystine and cysteinopantetheine ABC transporter (permease)
   reaction: uptake of cystine and cysteinopantetheine [PMID 39194188]
   localization: cell membrane [PMID 10092453]
- tcyM (BSU_29350): cystine and cysteinopantetheine uptake
   product: cystine and cysteinopantetheine ABC transporter (permease)
   reaction: uptake of cystine and cysteinopantetheine [PMID 39194188]
   localization: cell membrane [PMID 10092453]
- tcyN (BSU_29340): cystine and cysteinopantetheine uptake
   product: cystine and cysteinopantetheine ABC transporter (ATP-binding protein)
   reaction: hydrolysis of ATP for the uptake of cystine and cysteinopantetheine [PMID 39194188]
   localization: attached to the membrane via tcyL-tcyM [PMID 10092453]
- tcyP (BSU_09130): cystine and diaminopimelate uptake
   product: cystine and diaminopimelate transporter
   reaction: cystine-proton symporter [PMID 15262924]; transport of diaminopimelate [PMID 29995990]
   kinetics: K(m) = 0.6 myM cystine [PMID 15262924]
   localization: membrane associated [PMID 18763711]
- yxeM (BSU_39500): uptake and utilization of S-(2-succino)cysteine
   product: putative S-(2-succino)cysteine ABC transporter (binding protein)
   localization: associated to the membrane (via yxeN) [PMID 10092453]
- yxeN (BSU_39490): uptake and utilization of S-(2-succino)cysteine
   product: putative S-(2-succino)cysteine ABC transporter (permease)
   localization: cell membrane (according to UniProt)
- yxeO (BSU_39480): uptake and utilization of S-(2-succino)cysteine
   product: putative S-(2-succino)cysteine ABC transporter (ATP-binding protein)
   localization: cell membrane (according to UniProt)

Parent categories: Metabolism > Amino acid/ nitrogen metabolism > Biosynthesis/ acquisition of amino acids
